Reaction: 1,2-Diacyl-sn-glycerol(16:1(9Z)/20:4(5Z,8Z,11Z,14Z)) + Phosphatidylcholine(14:0/16:1(9Z)) = 1-14:0-2-lysophosphatidylcholine + Triacylglycerol (16:1(9Z)/20:4(5Z,8Z,11Z,14Z)/16:1(9Z))
Not balanced or not checked.
Compounds:
- 1,2-Diacyl-sn-glycerol(16:1(9Z)/20:4(5Z,8Z,11Z,14Z)) (MNXM1091528; biggM:12dgr1619Z204n6)
- Phosphatidylcholine(14:0/16:1(9Z)) (MNXM1093704; biggM:pc1401619Z)
- 1-14:0-2-lysophosphatidylcholine (MNXM1091648; biggM:1agpc140)
- Triacylglycerol (16:1(9Z)/20:4(5Z,8Z,11Z,14Z)/16:1(9Z)) (MNXM1094200; biggM:tag1619Z204n61619Z)

The same reaction in each source database:
- BiGG: 1-14:0-2-lysophosphatidylcholine + Triacylglycerol (16:1(9Z)/20:4(5Z,8Z,11Z,14Z)/16:1(9Z)) = Phosphatidylcholine(14:0/16:1(9Z)) + 1,2-Diacyl-sn-glycerol(16:1(9Z)/20:4(5Z,8Z,11Z,14Z))

Names: Phospholipid: diacylglycerol acyltransferase (16:1(9Z)/20:4(5Z,8Z,11Z,14Z)/16:1(9Z))

Source identifiers: BiGG PLDAGAT_HDE_ARA_HDE_PC_1_c
MetaNetX MNXR161196
